Regulon: SCO0608 regulon
Species: Streptomyces coelicolor A3(2)
Database: Abasy Atlas

Targets (4):
- SCO1541, regulator: strong evidence
- SCO3926, regulator: strong evidence
- SCO2924: strong evidence
- SCO3925, transcriptional regulator: strong evidence
